Organism: Saccharomyces cerevisiae S288C

Components:
- MYO2 (Myosin-2, UniProt P19524)
- VAC17 (vacuole-related protein 17, UniProt P25591)
- VAC8 (Vacuolar protein 8, UniProt P39968)

Evidence: physical interaction evidence used in manual assertion (ECO:0000353); intact:EBI-16419054
References: PMID 12594460

Complex: MYO2-VAC17-VAC8 transport complex
Complex Portal accession: CPX-1304

Transport complex required to move the attached vacuole membrane along actin cables from a mother cell into the bud. Once in the bud, VAC17 is degraded, releasing the vacuole from MYO2 and depositing it at the centre of the bud.

Gene Ontology: Myo2p-Vac17p-Vac8p transport complex (GO:0071563); vacuole inheritance (GO:0000011); protein membrane anchor (GO:0043495); fungal-type vacuole membrane (GO:0000329)